The schematic model for the protection of emodin against acute pancreatitis in rats via inhibiting the P2X7/NLRP3 signaling pathway
Emodin attenuated severe acute pancreatitis via the P2X ligand-gated ion channel 7/NOD-like receptor protein 3 signaling pathway. Qingkai Zhang, et al. Oncol Rep. 2019 Jan;41(1):270-278. PMC6278370, Figure 6

The schematic model for the protection of emodin against acute pancreatitis in rats via inhibiting the P2X7/NLRP3 signaling pathway. IL, interleukin; P2X7, P2X ligand-gated ion channel 7; NLRP3, NOD-like receptor protein 3; ASC, apoptosis-associated speck-like protein containing a C-terminal caspase recruitment domain.

Text mining of the figure suggests these Homo sapiens genes: IL1B, NLRP3, PYCARD, IL1R1, P2RX7
